Possible Caenorhabditis elegans genes, matched automatically to the figure's text: cav-1, unc-36, egl-19, cav-2, unc-2, unc-43, tir-1, sek-1, nsy-1, olrn-1, nsy-4, nsy-7

Caption: Left-right AWC asymmetry is controlled by calcium. (A) Induction of left-right AWC asymmetry by lateral interactions. The AWCOFF default state is specified by calcium-MAPK signaling. Before cell-cell communication is initiated, AWC cells undergo a calcium influx through voltage-gated calcium channels. Calcium signaling activates the CaMKII-MAPK pathway, mediated by the TIR-1 adaptor protein, resulting in the inactivity of the str-2 promoter and in the AWCOFF state in both AWC cells. After axonal outgrowth, the NSY-5 innexin gap junction neuronal network and the NSY-4 claudin-like protein activate the Raw repeat protein OLRN-1 to antagonize the calcium-mediated signaling pathway in the AWC that will induce str-2 promoter activity and become AWCON. NSY-4 and NSY-5 are more active in the future AWCON cell than the future AWCOFF cell (see and text for details). (B) Maintenance of left-right AWC asymmetry by transcriptional regulation. The NSY-7 transcription factor maintains str-2 promoter activity in the induced AWCON cell and represses AWCOFF genes, such as srsx-3 (not shown).
Paper: Making a difference together: reciprocal interactions in C. elegans and zebrafish asymmetric neural development. Robert W. Taylor, et al. Development. 2010 Mar 1;137(5):681-691. PMC2827681, F2
Pathway figure: Left-right AWC asymmetry is controlled by calcium
